Transcription factor: Junb (jun B proto-oncogene, AP-1 transcription factor subunit)
Species: Mus musculus
Database: TRRUST v2
Content: regulatory links found by sentence-based text mining and checked by hand

Activated targets (6):
- Myl9 (myosin, light polypeptide 9, regulatory): PMID 20551518
- Ctsk (cathepsin K): PMID 17897792
- Il31 (interleukin 31): PMID 25595785
- Il4 (interleukin 4): PMID 21799768
- Serpine1 (serine (or cysteine) peptidase inhibitor, clade E, member 1): PMID 9125213
- Foxp3 (forkhead box P3): PMID 21371435

Repressed targets (2):
- Ccnd1 (cyclin D1): PMID 10790372
- Plau (plasminogen activator, urokinase): PMID 15558021

Targets, direction not stated (1):
- Mmp2 (matrix metallopeptidase 2): PMID 16258061
